Caption: Proposed model for coupling of carbohydrate catabolism to photo-H2 production in Cyanothece where nonphotochemical reduction of PQ by catabolically derived NAD(P)H is the primary source of reductant for PSI-dependent, nitrogenase-mediated photo-H2. Sites of proton pumping coupled to ATP generation are denoted by blue arrows, and sites of inhibitor action are denoted with a red X. An abbreviated scheme of carbohydrate catabolism showing the reduction of NADH by glycolysis and the reduction of NADPH by the oxidative pentose phosphate pathway (OPP) is shown in the inset at left. Stoichiometries are not included. Abbreviations: CHO, carbohydrates; G6P, glucose 6-phosphate; GAP, glyceraldehyde phosphate; PYR, pyruvate; Ac-CoA, acetyl coenzyme-A; QA and QB, PSII-bound plastoquinone molecules; PQ, the pool of membrane soluble plastoquinones; b6f, cytochrome b6f, FNR, ferredoxin:NADP+ oxidoreductase; N2ase, nitrogenase; TH, pyridine nucleotide transhydrogenase; [NiFe]-H2ase, bidirectional hydrogenase.
Paper: Metabolic Pathways for Photobiological Hydrogen Production by Nitrogenase- and Hydrogenase-containing Unicellular Cyanobacteria Cyanothece. Nicholas J. Skizim, et al. J Biol Chem. 2012 Jan 20;287(4):2777-2786. PMC3268435, F1
Pathway figure: Proposed model for coupling of carbohydrate catabolism to photo-H2 production in Cyanothece where nonphotochemical reduction of PQ by catabolically derived NAD(P)H is the primary source of reductant for PSI-dependent, nitrogenase-mediated photo-H2
